5-Nitrofurfural
KEGG compound C14281
Also called: 5-Nitro-2-furfural; 5-Nitro-2-furaldehyde

Properties
  Formula: C5H3NO4
  Exact mass: 141.0062
  Mol weight: 141.0816

Cross-references
  CAS: 698-63-5
  PubChem: 17395281
  ChEBI: 34459
  NIKKAJI: J60.118G
